ModE regulon
Magnetospirillum magnetotacticum MS-1, RegPrecise 3

Biological process: Molybdopterin biosynthesis
Effector: Molybdate
Regulator family: ModE
Regulator locus tag: Magn03009350
Regulog: ModE - Rhodospirillales
Regulator type: Transcription factor
Regulation mode: repressor (activator)
Size: 5 genes in 3 operons
Method: comparative genomics reconstruction; positions are relative to the first gene's start codon

Regulated operons:
- modA-modQ1-modD. Sites: CCGCTATATTGTCGAGATAAATACCGA at -198 (score 5.8); TCGCTATATACCTTAACTACATTTCGT at -48 (score 6.7). Genes: modA (Magn03010295): Molybdenum ABC transporter, periplasmic molybdenum-binding protein ModA (TC 3.A.1.8.1); modQ1 (Magn03010294): Predicted molybdenum delivery protein; modD (Magn03010293): Molybdenum transport system protein ModD.
- modE. Site: TCGTAATATAGTGTGGCTACATGACGA at -10 (score 6.3). Genes: modE (Magn03009350): Molybdate-responsive transcriptional regulator ModE.
- modX. Site: TCGGTATTTATCTCGACAATATAGCGG at -198 (score 5.8). Genes: modX (Magn03010296): Predicted molibdenum binding protein.
